Apoptosis leads to Increased, tumor growth
Key event relationship 2577, AOP-Wiki
Upstream event: Apoptosis
Downstream event: Increased, tumor growth

Taxa (evidence): Homo sapiens (high)
Life stages: Adult (high)
Sex: Mixed (high)

Part of:
- Activation of the AhR leading to metastatic breast cancer (AOP 439)

Description:
Apoptosis, also known as programmed cell death, is a natural and tightly regulated process that plays a crucial role in maintaining tissue homeostasis by eliminating damaged, aged, or unnecessary cells. When apoptosis is impaired or decreased, it can contribute to tumor growth and the progression of cancer. It is one of the hallmarks of cancer (Hanahan) :
- Accumulation of Mutated or Damaged Cells: Apoptosis is a mechanism for eliminating cells with DNA damage or mutations. When apoptosis is reduced, cells with genetic abnormalities or mutations that might have led to their destruction can persist and accumulate. The accumulation of these abnormal cells provides a foundation for the development of tumors, as they may carry oncogenic mutations that promote uncontrolled cell proliferation (Schmitt)
- Resistance to Cell Death Signals: Cancer cells often develop resistance to signals that would normally induce apoptosis. This resistance can be acquired through various mechanisms, including mutations in apoptotic pathway components or the overexpression of anti-apoptotic proteins. Decreased sensitivity to apoptotic signals allows cancer cells to evade elimination, contributing to their survival and uncontrolled proliferation. Some cancers overexpress proteins like Bcl-2 and FLIP, which inhibit the apoptotic machinery and promote cell survival. This allows cancer cells to evade cell death signals and continue proliferating (Fulda).
- Enhanced Survival of Cancer Cells: Apoptosis acts as a natural mechanism to eliminate cells that are no longer needed or pose a threat to the organism. When apoptosis is suppressed, cancer cells gain a survival advantage, allowing them to resist death signals and persist in the tissue. This enhanced survival capability contributes to the prolonged existence and growth of cancer cells within the tumor microenvironment. p53 plays a critical role in triggering apoptosis in response to DNA damage or other stresses. Mutations inactivating p53 are common in many cancers and contribute to uncontrolled cell proliferation and resistance to apoptosis.
- Uncontrolled Cell Proliferation: Apoptosis and cell proliferation are intricately linked processes that help maintain tissue homeostasis. A decrease in apoptosis disrupts the balance between cell death and cell division. Cancer cells, with reduced susceptibility to apoptosis, can undergo uncontrolled and sustained proliferation, leading to the formation of a tumor mass. Many cancers harbor mutations that activate pro-proliferative signaling pathways like Ras or PI3K/Akt (Fulda, Luo). These pathways normally promote cell growth and division, but when dysregulated, they can contribute to uncontrolled proliferation even in the absence of proper growth signals.

Biological plausibility:
- Unchecked Cell Proliferation: Healthy tissues maintain homeostasis through a finely tuned balance between cell proliferation and apoptosis. When apoptosis is compromised, cells that would normally undergo programmed cell death survive and continue to divide, leading to an uncontrolled increase in cell number and contributing to the initial mass of a tumor.
- Sustained Proliferative Signaling: Many cancers harbor mutations that activate pro-proliferative signaling pathways like Ras or PI3K/Akt. These pathways normally promote cell growth and division, but when dysregulated due to mutations, they can continue to signal proliferation even in the absence of proper growth signals or when apoptosis should occur. Additionally, a decrease in apoptosis can prevent the activation of pro-apoptotic pathways that would normally act as brakes on cell division.
- Evasion of Growth-Inhibitory Signals: Healthy cells respond to various cues, including density-dependent inhibition and nutrient limitations, by activating apoptosis. When apoptosis is compromised, cells can evade these growth-inhibitory signals and continue dividing even when resources are limited or cell density is high. This allows the tumor to expand beyond its normal boundaries and invade surrounding tissues.
- Selection for Favorable Traits: Tumor development is often described as a process of clonal selection. Cells harboring mutations that grant them a growth advantage, including those that escape apoptosis, will have a higher chance of surviving and proliferating. This selection pressure over time can lead to a tumor population with a decreased overall apoptotic response, further accelerating tumor growth.

Empirical evidence:
- Observational Studies:These studies have observed correlations between increased cancer risk and factors associated with decreased apoptosis, such as chronic inflammation or exposure to certain carcinogens (Schottenfeld) While correlation doesn't prove causation, it provides an initial link for further investigation.
- Animal Models: Studies with mice engineered to have dysfunctional apoptotic pathways often develop tumors at higher rates compared to control animals (Zhang). This suggests that a decrease in apoptosis can directly contribute to tumor formation.
- Cellular Studies:Experiments using cancer cell lines have shown that manipulating apoptotic pathways can influence their proliferation and survival. For example, inducing apoptosis using specific drugs can lead to a decrease in cell growth (Fulda).
- Clinical Trials: Some cancer therapies, like Bcl-2 inhibitors, aim to restore apoptosis in cancer cells by targeting proteins that block the cell death machinery. These therapies have shown promising results in clinical trials, demonstrating the potential of targeting apoptosis for cancer treatment (Adams).
- Tumor analysis: Researchers have identified changes in gene expression and protein levels associated with apoptosis in tumor biopsies compared to healthy tissues. These changes can serve as biomarkers and potentially predict tumor development or response to therapy (Hanahan)

Uncertainties and inconsistencies:
- Establishing Direct Causation: While various studies support the association, proving a direct and definitive cause-and-effect relationship between decreased apoptosis and tumor development in vivo remains challenging. Tumorigenesis is a complex process with multiple contributing factors, making it difficult to isolate the sole effect of reduced apoptosis in a living organism.
- Heterogeneity of Cancers: Different types of cancers may have varying levels of dependence on reduced apoptosis for their growth and progression. This heterogeneity presents a challenge in understanding the universal impact of apoptosis across all cancers.
- Role of Other Cell Death Mechanisms: Apoptosis is not the only form of cell death. Other mechanisms like necrosis and autophagy also play roles in tumor development and can interact with apoptosis in complex ways. The relative contribution of each type of cell death to tumorigenesis in different contexts remains an active area of research.
- Limitations of Experimental Models: In vitro studies using isolated cells provide valuable insights on specific aspects of apoptosis, but they often lack the complex cellular and environmental context present in vivo. This can limit the generalizability of findings to real-world scenarios.
- Challenges in Therapeutic Targeting: While targeting the apoptotic pathway holds promise for cancer treatment, effectively manipulating these processes in vivo without unintended consequences remains a significant challenge. Additionally, tumors may develop resistance mechanisms to therapies targeting apoptosis, hindering their long-term effectiveness.

Taxonomic applicability:
Human
Mice

References:
Schmitt, C. A., et al. (2000). Senescence and apoptosis. Oncogene, 19(56), 6207-6210. https://pubmed.ncbi.nlm.nih.gov/11101894/
Schottenfeld, D., & Beebe-Wood, L. (2012). Chronic inflammation and cancer prevention: A bird's-eye view. Nature Reviews Cancer, 12(3), 189-201. https://pubmed.ncbi.nlm.nih.gov/22273994/
Zhang, J., et al. (2008). The role of the BCL-2 family in the development of transgenic mouse models of cancer. Current Molecular Medicine, 8(1), 70-82. https://pubmed.ncbi.nlm.nih.gov/18275977/
Hanahan, D., & Weinberg, R. A. (2011). Hallmarks of cancer: The next generation. Cell, 144(5), 646-674. https://www.ncbi.nlm.nih.gov/pmc/articles/PMC5446472/
Fulda, S., & Debatin, K. M. (2007). Apoptosis signaling in cancer. Experimental Cell Research, 313(9), 1503-1515. https://pubmed.ncbi.nlm.nih.gov/17296041/
Luo, X., & Heng, H. H. (2003). Apoptosis and cancer therapy: lessons from the past and new directions. Current Pharmaceutical Design, 9(21), 1803-1816. https://pubmed.ncbi.nlm.nih.gov/14574468/
Schmitt, C. A., et al. (2000. Senescence and apoptosis. Oncogene, 19(56), 6207-6210. https://pubmed.ncbi.nlm.nih.gov/11101894/